GPI
Organism: Homo sapiens
Protein name: Glucose-6-phosphate isomerase

Ligands in cell-cell communication lists:
- EPHA1 (Ephrin type-A receptor 1): listed by Cellinker (via LIANA)